SEH1L: pathway-derived functional interactions
Reactome functional interaction network. Organism: Homo sapiens.

- SEH1L acts on [activation, catalysis, same complex, shared input] KPNB1, RAN.
- SEH1L acts on [activation, catalysis] KPNA1.
- SEH1L acts on [activation, same complex, shared input] ALYREF, CASC3, EIF4A3, MAGOH, MAGOHB, NCBP1, NCBP2, NXF1, NXF2, NXT1, POLDIP3, RBM8A, RNPS1, SRRM1, UPF3B, XPO1.
- SEH1L acts on [activation, shared input] CDC40, CHTOP, DHX38, SARNP, SLU7, SRSF1, SRSF11, SRSF2, SRSF3, SRSF4, SRSF5, SRSF6, SRSF7, SRSF9, THOC1, THOC2, THOC3, THOC5, THOC6, THOC7, U2AF1, U2AF1L4, U2AF2, ZC3H11A.
- SEH1L acts on [activation] CPSF1, CPSF2, CPSF3, CPSF4, DDX20, EIF4E, FIP1L1, GEMIN2, GEMIN4, GEMIN5, GEMIN6, GEMIN7, GEMIN8, PHAX, SLBP, SMN1, SNRPB, SNRPD1, SNRPD2, SNRPD3, SNRPE, SNRPF, SNRPG, SNUPN, SYMPK, WDR33.
- SEH1L acts on [catalysis, same complex, shared input] AURKB, BIRC5, CDCA8, INCENP, RANBP2.
- SEH1L acts on [catalysis, same complex] UBE2I.
- SEH1L acts on [catalysis, same reaction] KPNA2.
- SEH1L acts on [catalysis] AGO2, GCK, GCKR, HDAC4, HIKESHI, HNRNPC, HSPA1B, IPO8, KPNA3, KPNA4, KPNA5, KPNA7, MDM2, PML, SP100, SUMO1, SUMO2, SUMO3, TOP2A, XPOT.
- SEH1L inhibits (-) [inhibition, same complex] CASTOR1, CASTOR2, SESN1, SESN2.
- SEH1L inhibits (-) [inhibition] IRF3, IRF7, SAMTOR.
- SEH1L is acted on by [catalysis, same complex, shared input] PLK1.
- SEH1L is acted on by [catalysis] CCNB1, CCNB2, CDK1, ESPL1, NEK6, NEK9.
- SEH1L is functionally linked, without direction, to [activation, inhibition] ATP6V0B, ATP6V0C, ATP6V0D1, ATP6V0D2, ATP6V0E1, ATP6V0E2, ATP6V1A, ATP6V1B1, ATP6V1B2, ATP6V1C1, ATP6V1C2, ATP6V1D, ATP6V1E1, ATP6V1E2, ATP6V1F, ATP6V1G1, ATP6V1G2, ATP6V1G3, ATP6V1H, LAMTOR1, LAMTOR2, LAMTOR3, LAMTOR4, LAMTOR5, MLST8, MTOR, RHEB, RPTOR, RRAGA, RRAGB, RRAGC, RRAGD, TCIRG1.
- SEH1L is functionally linked, without direction, to [same complex, same reaction, shared input] CDC42, DIAPH2, SEC13.
- SEH1L is functionally linked, without direction, to [same complex, same reaction] DEPDC5, ITFG2, KICS2, KPTN, MIOS, NPRL2, NPRL3, SZT2, WDR24, WDR59.
- SEH1L is functionally linked, without direction, to [same complex, shared input] AAAS, AHCTF1, B9D2, BANF1, BUB1, BUB1B, BUB3, CDC20, CDCA5, CENPA, CENPC, CENPE, CENPF, CENPH, CENPI, CENPK, CENPL, CENPM, CENPN, CENPO, CENPP, CENPQ, CENPS, CENPT, CENPU, CKAP5, CLASP1, CLASP2, CLIP1, DSN1, DYNC1H1, DYNC1I1, DYNC1I2, DYNC1LI1, DYNC1LI2, DYNLL1, DYNLL2, EML4, ERCC6L, HMGA1, ITGB3BP, KIF18A, KIF2A, KIF2B, KIF2C, KNL1, KNTC1, MAD1L1, MAD2L1, MAPRE1, MIS12, NDC1, NDC80, NDE1, NDEL1, NPM1, NSL1, NUDC, NUF2, NUP107, NUP133, NUP153, NUP155, NUP160, NUP188, NUP205, NUP210, NUP214, NUP35, NUP37, NUP42, NUP43, NUP50, NUP54, NUP58, NUP62, NUP85, NUP88, NUP93, NUP98, PAFAH1B1, PDS5A, PDS5B, PMF1, POM121, POM121C, PPP1CC, PSIP1, RAD21, RAE1, RANGAP1, RCC2, RPS27, SGO1, SGO2, SKA1, SKA2, SMC1A, SMC3, SPC24, SPC25, SPDL1, STAG1, STAG2, TAOK1, TNPO1, TPR, WAPL, ZW10, ZWILCH, ZWINT.
- SEH1L is functionally linked, without direction, to [same reaction] GLE1, PIAS3.
- SEH1L is inhibited by (-) [inhibition] ISG15.